E3 ubiquitin ligase: Siah2 (siah E3 ubiquitin protein ligase 2)
Species: Mus musculus
Database: UbiBrowser, known E3 ligase substrates
Description: E3 family: RING

Substrates (10):
- Akap1 (A kinase anchor protein 1): PMID 22199232
- Dyrk2 (dual-specificity tyrosine phosphorylation regulated kinase 2): In addition to transcriptional regulation, stabilization of DYRK2 protein by inhibiting ubiquitin E3 ligase SIAH2 with vitamin K3 promoted apoptosis and abrogated self-renewal in murine and human CML stem/progenitor cells; PMID 31515251
- Egln1 (egl-9 family hypoxia-inducible factor 1): PMID 22199232
- Egln3 (egl-9 family hypoxia-inducible factor 3): PMID 22199232
- Lats2 (large tumor suppressor 2): PMID 25438054
- Ncor1 (nuclear receptor co-repressor 1): PMID 22199232
- Plce1 (phospholipase C, epsilon 1): PMID 22199232
- Pml (promyelocytic leukemia): PMID 22199232
- Slc8a3 (solute carrier family 8 (sodium/calcium exchanger), member 3): Moreover, activation of the E3 ubiquitin ligase SIAH2 impaired mitochondrial integrity by promoting proteolytic degradation of NCX3 and consequent Ca2+ overload into mitochondria during OGD and reoxygenation.; PMID 32164721
- Traf2 (TNF receptor-associated factor 2): PMID 22199232
